Compound: 5-Bromoskatole
KEGG compound C23129
Also called: 5-Bromo-3-methyl-1H-indole

Properties:
Formula: C9H8BrN
Exact mass: 208.9840
Mol weight: 210.07

Pathways:
Biosynthesis of various other secondary metabolites (map00997)
Biosynthesis of secondary metabolites (map01110)

Cross-references:
PubChem: 522705645
